Oxidative Phosphorylation in an organism that the file does not name
Subsystem of OptFlux repository model Nmb_iTM560, a genome-scale metabolic model of an organism that the file does not name. It holds 7 reactions and 28 genes.
The model file names no subsystems; reactions are grouped by the subsystem or pathway that their identifiers have in BiGG, VMH, KEGG or MetaCyc, so a group may be only a fragment of its pathway.

- ADP C10H12N5O10P2 [cytosol] + 4 H+ [periplasm] + Phosphate [cytosol] ⇌ ATP C10H12N5O13P3 [cytosol] + H2O [cytosol] + 3 H+ [cytosol]. ATP synthase (four protons for one ATP) (periplasm) (EC 3.6.3.14), encoded by (NMB1938 and NMB1939 and NMB1940 and NMB1933 and NMB1934 and NMB1935 and NMB1936 and NMB1937) or (NMB1938 and NMB1939 and NMB1940 and NMB1933 and NMB1934 and NMB1935 and NMB1936 and NMB1937 and NMB1941).
- L-Lactate + Ubiquinone-8 → Pyruvate + Ubiquinol-8 in the cytosol. L-Lactate dehydrogenase (ubiquinone) (EC 1.1.2.3), encoded by NMB1377 or Orphan.
- 3 H+ [cytosol] + NADH [cytosol] + Ubiquinone-8 [cytosol] + 1e-07 FAD [cytosol] → 2 H+ [periplasm] + NAD+ [cytosol] + Ubiquinol-8 [cytosol]. NADH dehydrogenase (ubiquinone-8 & 3 protons) (periplasm) (EC 1.6.5.3), encoded by NMB0241 and NMB0242 and NMB0243 and NMB0244 and NMB0245 and NMB0246 and NMB0249 and NMB0250 and NMB0251 and NMB0253 and NMB0254 and NMB0257 and NMB0258 and NMB0259.
- H+ + NADH + Ubiquinone-8 + 1e-07 FAD → NAD+ + Ubiquinol-8 in the cytosol. NADH dehydrogenase (ubiquinone-8 ), encoded by NMB0241.
- H+ + NADPH + Ubiquinone-8 + 1e-07 FAD → NADP+ + Ubiquinol-8 in the cytosol. NADPH Quinone Reductase (Ubiquinone-8), encoded by NMB0977.
- NAD+ + NADPH → NADH + NADP+ in the cytosol. NAD transhydrogenase (EC 1.6.1.1, 1.6.1.2, 1.6.1.3), encoded by NMB0978 and NMB0980.
- 2 H+ [periplasm] + NADH [cytosol] + NADP+ [cytosol] → 2 H+ [cytosol] + NAD+ [cytosol] + NADPH [cytosol]. NAD(P) transhydrogenase (periplasm) (EC 1.6.1.1), encoded by NMB0978 and NMB0980.

Genes: NMB1938, NMB1939, NMB1940, NMB1933, NMB1934, NMB1935, NMB1936, NMB1937, NMB1941, NMB1377, Orphan, NMB0241, NMB0242, NMB0243, NMB0244, NMB0245, NMB0246, NMB0249, NMB0250, NMB0251, NMB0253, NMB0254, NMB0257, NMB0258, NMB0259, NMB0977, NMB0978, NMB0980